# small nucleolar RNA SNORD83
KEGG ortholog K27134
Symbol: SNORD83, U83

Functional classification
- KEGG Orthology (KO) > Brite Hierarchies > Protein families: genetic information processing > Ribosome biogenesis
- KEGG Orthology (KO) > Brite Hierarchies > RNA family > Non-coding RNAs
- Ribosome biogenesis > Related small nucleolar RNAs > Box C/D snoRNAs > SnoRNAs act as guides for 2'-O-ribose methylation
- Non-coding RNAs > Small nucleolar RNA

Genes in model organisms
- Homo sapiens (human): SNORD83A, SNORD83B, 124903423
- Mus musculus (house mouse): Snord83b
- Drosophila melanogaster (fruit fly): Dmel_CR34685
- Rattus norvegicus (rat): Snord83b
- Danio rerio (zebrafish): 137490813

References
- Duga S et al. The intron-containing L3 ribosomal protein gene (RPL3): sequence analysis and identification of U43 and of two novel intronic small nucleolar RNAs. Biochim Biophys Acta 1490:225-36 (2000) PMID:10684968
